Organism: Albidiferax ferrireducens (strain ATCC BAA-621 / DSM 15236 / T118) (Rhodoferax ferrireducens)

Sub-pathway: glycine from L-serine
Step 1 of 1: Serine hydroxymethyltransferase, gene glyA (Rfer_2658), UniProt Q21V29, EC 2.1.2.1
  (6R)-5,10-methylene-5,6,7,8-tetrahydrofolate + glycine + H2O = (6S)-5,6,7,8-tetrahydrofolate + L-serine [RHEA:15481]
  Cofactors: pyridoxal 5'-phosphate
  Location: Cytoplasm
  Function: Catalyzes the reversible interconversion of serine and glycine with tetrahydrofolate (THF) serving as the one-carbon carrier. This reaction serves as the major source of one-carbon groups required for the biosynthesis of purines, thymidylate, methionine, and other important biomolecules. Also exhibits THF-independent aldolase activity toward beta-hydroxyamino acids, producing glycine and aldehydes, via a retro-aldol mechanism.
  Evidence for the pathway: by sequence model

Pathway: glycine biosynthesis (amino-acid biosynthesis) in Albidiferax ferrireducens (strain ATCC BAA-621 / DSM 15236 / T118) (Rhodoferax ferrireducens).
